Methyl jasmonate (cpd08351) in ModelSEED biochemistry

formula C13H20O3, charge 0, mass 224.0; SMILES CC/C=C\C[C@H]1C(=O)CC[C@@H]1CC(=O)OC; InChIKey GEWDNTWNSAZUDX-WQMVXFAESA-N

Synonyms: (-)-Methyl jasmonate; (-)-jasmonic acid methyl ester; (-)-methyl jasmonate; 3-oxo-2-(2-pentenyl)cyclopentaneacetic acid methyl ester; jasmonic acid methyl ester; methyl (-)-jasmonate; methyl {(1R,2R)-3-oxo-2-[(2Z)-pent-2-en-1-yl]cyclopentyl}acetate

KEGG C11512; MetaCyc CPD1F-2; ChEBI 15929

Formed in:
- S-Adenosyl-L-methionine + Jasmonate <=> S-Adenosyl-homocysteine + Methyl jasmonate (rxn04012, EC 2.1.1.141)
Consumed in:
- H2O + Methyl jasmonate <=> H+ + Methanol + Jasmonate (rxn40507, EC 3.1.1.1)